Regulon: fpvI regulon
Organism: Pseudomonas aeruginosa PAO1
Source: Abasy Atlas
Regulator gene: PA2387, RNA polymerase sigma factor

Activated targets (16):
- pvdD (PA2399), pyoverdine synthetase D: weak evidence
- pvdA (PA2386), L-ornithine N5-oxygenase: weak evidence
- PA4902, transcriptional regulator: weak evidence
- PA1254, dihydrodipicolinate synthetase: weak evidence
- PA2403, hypothetical protein: weak evidence
- PA2402, peptide synthase: weak evidence
- pvdJ (PA2400), protein PvdJ: weak evidence
- PA2404, hypothetical protein: weak evidence
- PA1253, semialdehyde dehydrogenase: weak evidence
- PA2406, hypothetical protein: weak evidence
- PA3952, hypothetical protein: weak evidence
- PA4287, hypothetical protein: weak evidence
- PA2405, hypothetical protein: weak evidence
- PA5106, N-formimino-L-glutamate deiminase: weak evidence
- hasR (PA3408), heme uptake outer membrane receptor HasR: weak evidence
- fpvA (PA2398), ferripyoverdine receptor: strong evidence

Targets with no stated sign (2):
- PrrF1 (PA4704.1), regulatory RNA PrrF1: strong evidence
- fpvI (PA2387), RNA polymerase sigma factor: weak evidence
